iECS88_1305: Transport, Inner Membrane (part 2 of 2)
Organism: Escherichia coli S88
322 reactions and 226 genes.

reaction | equation | compartment | EC | gene rule | PMID
ISETACabcpp: Isethionate transport via ABC system (periplasm) | ATP [cytosol] + H2O [cytosol] + Isethionic acid [periplasm] => ADP [cytosol] + H+ [cytosol] + Isethionic acid [cytosol] + Phosphate [cytosol] | several | - | (tauA and tauB and tauC) or (ssuA and ssuB and ssuC) | -
K2L4Aabcpp: KDO(2)-lipid IV A transport via ABC system (periplasm) | ATP [cytosol] + H2O [cytosol] + KDO(2)-lipid IV(A) [cytosol] => ADP [cytosol] + H+ [cytosol] + KDO(2)-lipid IV(A) [periplasm] + Phosphate [cytosol] | several | - | msbA | -
LALALGLUtpp: L-alanyl-L-glutamate transport in via proton symport (periplasm) | L-alanine-L-glutamate [periplasm] + H+ [periplasm] => L-alanine-L-glutamate [cytosol] + H+ [cytosol] | several | - | ydgR or yhiP or yjdL or ybgH | -
GAMptspp: D-glucosamine transport via PEP:Pyr PTS (periplasm) | D-Glucosamine [periplasm] + Phosphoenolpyruvate [cytosol] => D-Glucosamine 6-phosphate [cytosol] + Pyruvate [cytosol] | several | - | manX and manY and manZ and ptsH and ptsI | -
L_LACt2rpp: L-lactate reversible transport via proton symport (periplasm) | H+ [periplasm] + L-Lactate [periplasm] <=> H+ [cytosol] + L-Lactate [cytosol] | several | - | yghK | -
LEUabcpp: L-leucine transport via ABC system (periplasm) | ATP [cytosol] + H2O [cytosol] + L-Leucine [periplasm] => ADP [cytosol] + H+ [cytosol] + L-Leucine [cytosol] + Phosphate [cytosol] | several | - | (livF and livG and livH and livJ and livM) or (livF and livG and livH and livK and livM) | -
LEUt2rpp: L-leucine reversible transport via proton symport (periplasm) | H+ [periplasm] + L-Leucine [periplasm] <=> H+ [cytosol] + L-Leucine [cytosol] | several | - | brnQ | -
LIPOt2pp: Lipoate transport via proton symport (periplasm) | H+ [periplasm] + Lipoate [periplasm] => H+ [cytosol] + Lipoate [cytosol] | several | - | - | -
MALTTTRabcpp: Maltotetraose transport via ABC system (periplasm) | ATP [cytosol] + H2O [cytosol] + Maltotetraose [periplasm] => ADP [cytosol] + H+ [cytosol] + Maltotetraose [cytosol] + Phosphate [cytosol] | several | 3.6.3 | malE and malF and malG and malK | -
METSOX2abcpp: L-methionine R-oxide transport via ABC system (periplasm) | ATP [cytosol] + H2O [cytosol] + L-methionine-R-sulfoxide [periplasm] => ADP [cytosol] + H+ [cytosol] + L-methionine-R-sulfoxide [cytosol] + Phosphate [cytosol] | several | - | - | -
MALTabcpp: Maltose transport via ABC system (periplasm) | ATP [cytosol] + H2O [cytosol] + Maltose [periplasm] => ADP [cytosol] + H+ [cytosol] + Maltose [cytosol] + Phosphate [cytosol] | several | 3.6.3.19 | malE and malF and malG and malK | -
MALTptspp: Maltose transport via PEP:Pyr PTS (periplasm) | Maltose [periplasm] + Phosphoenolpyruvate [cytosol] => Maltose 6'-phosphate [cytosol] + Pyruvate [cytosol] | several | - | crr and malX and ptsH and ptsI | -
METabcpp: L-methionine transport via ABC system (periplasm) | ATP [cytosol] + H2O [cytosol] + L-Methionine [periplasm] => ADP [cytosol] + H+ [cytosol] + L-Methionine [cytosol] + Phosphate [cytosol] | several | - | metI and metN and metQ | -
LYXt2pp: L-Lyxose transport via proton symport (periplasm) | H+ [periplasm] + L-Lyxose [periplasm] => H+ [cytosol] + L-Lyxose [cytosol] | several | - | rhaT | -
MALDt2_2pp: D-Malate transport via proton symport (2 H) (periplasm) | 2 H+ [periplasm] + D-Malate [periplasm] => 2 H+ [cytosol] + D-Malate [cytosol] | several | - | dctA | -
MALTHXabcpp: Maltohexaose transport via ABC system (periplasm) | ATP [cytosol] + H2O [cytosol] + Maltohexaose [periplasm] => ADP [cytosol] + H+ [cytosol] + Maltohexaose [cytosol] + Phosphate [cytosol] | several | - | malE and malF and malG and malK | -
MALTPTabcpp: Maltopentaose transport via ABC system (periplasm) | ATP [cytosol] + H2O [cytosol] + Maltopentaose [periplasm] => ADP [cytosol] + H+ [cytosol] + Maltopentaose [cytosol] + Phosphate [cytosol] | several | - | malE and malF and malG and malK | -
MALTTRabcpp: Maltotriose transport via ABC system (periplasm) | ATP [cytosol] + H2O [cytosol] + Maltotriose [periplasm] => ADP [cytosol] + H+ [cytosol] + Maltotriose [cytosol] + Phosphate [cytosol] | several | 3.6.3 | malE and malF and malG and malK | -
MAN6Pt6_2pp: Mannose-6-phosphate transport via phosphate antiport (periplasm) | D-Mannose 6-phosphate [periplasm] + 2 Phosphate [cytosol] => D-Mannose 6-phosphate [cytosol] + 2 Phosphate [periplasm] | several | - | uhpT | -
MNLptspp: Mannitol transport via PEP:Pyr PTS (periplasm) | D-Mannitol [periplasm] + Phosphoenolpyruvate [cytosol] => D-Mannitol 1-phosphate [cytosol] + Pyruvate [cytosol] | several | - | mtlA and ptsH and ptsI | -
MSO3abcpp: Methanesulfonate transport via ABC system (periplasm) | ATP [cytosol] + H2O [cytosol] + Methanesulfonate [periplasm] => ADP [cytosol] + H+ [cytosol] + Methanesulfonate [cytosol] + Phosphate [cytosol] | several | - | ssuA and ssuB and ssuC | -
MNt2pp: Manganese (Mn+2) transport in via proton symport (periplasm) | H+ [periplasm] + Manganese [periplasm] => H+ [cytosol] + Manganese [cytosol] | several | - | mntH | -
MANptspp: D-mannose transport via PEP:Pyr PTS (periplasm) | D-Mannose [periplasm] + Phosphoenolpyruvate [cytosol] => D-Mannose 6-phosphate [cytosol] + Pyruvate [cytosol] | several | - | manX and manY and manZ and ptsH and ptsI | -
NACtpp: Nicotinic acid uptake (periplasm) | Nicotinate [periplasm] => Nicotinate [cytosol] | several | - | - | -
PE161abcpp: Phosphatidylethanolamine transport via ABC system (n-C16:1, periplasm) | ATP [cytosol] + H2O [cytosol] + Phosphatidylethanolamine (dihexadec-9enoyl, n-C16:1) [cytosol] => ADP [cytosol] + H+ [cytosol] + Phosphatidylethanolamine (dihexadec-9enoyl, n-C16:1) [periplasm] + Phosphate [cytosol] | several | - | msbA | -
NMNPtpp: NMN permease (periplasm) | NMN [periplasm] => NMN [cytosol] | several | - | pnuC | -
NMNt7pp: NMN transport via NMN glycohydrolase (periplasm) | H2O [cytosol] + NMN [periplasm] => H+ [cytosol] + Nicotinamide [cytosol] + Alpha-D-Ribose 5-phosphate [cytosol] | several | 3.2.2.14 | - | -
OROTt2_2pp: Orotate transport via proton symport (2 H) (periplasm) | 2 H+ [periplasm] + Orotate [periplasm] => 2 H+ [cytosol] + Orotate [cytosol] | several | - | dctA | -
PA120abcpp: Phosphatidate transport via ABC system (n-C12:0, periplasm) | ATP [cytosol] + H2O [cytosol] + 1,2-didodecanoyl-sn-glycerol 3-phosphate [cytosol] => ADP [cytosol] + H+ [cytosol] + 1,2-didodecanoyl-sn-glycerol 3-phosphate [periplasm] + Phosphate [cytosol] | several | - | msbA | -
PA140abcpp: Phosphatidate transport via ABC system (n-C14:0, periplasm) | ATP [cytosol] + H2O [cytosol] + 1,2-ditetradecanoyl-sn-glycerol 3-phosphate [cytosol] => ADP [cytosol] + H+ [cytosol] + 1,2-ditetradecanoyl-sn-glycerol 3-phosphate [periplasm] + Phosphate [cytosol] | several | - | msbA | -
PA141abcpp: Phosphatidate transport via ABC system (n-C14:1, periplasm) | ATP [cytosol] + H2O [cytosol] + 1,2-ditetradec-7-enoyl-sn-glycerol 3-phosphate [cytosol] => ADP [cytosol] + H+ [cytosol] + 1,2-ditetradec-7-enoyl-sn-glycerol 3-phosphate [periplasm] + Phosphate [cytosol] | several | - | msbA | -
PA160abcpp: Phosphatidate transport via ABC system (n-C16:0, periplasm) | ATP [cytosol] + H2O [cytosol] + 1,2-dihexadecanoyl-sn-glycerol 3-phosphate [cytosol] => ADP [cytosol] + H+ [cytosol] + 1,2-dihexadecanoyl-sn-glycerol 3-phosphate [periplasm] + Phosphate [cytosol] | several | - | msbA | -
PA161abcpp: Phosphatidate transport via ABC system (n-C16:1, periplasm) | ATP [cytosol] + H2O [cytosol] + 1,2-dihexadec-9-enoyl-sn-glycerol 3-phosphate [cytosol] => ADP [cytosol] + H+ [cytosol] + 1,2-dihexadec-9-enoyl-sn-glycerol 3-phosphate [periplasm] + Phosphate [cytosol] | several | - | msbA | -
PA180abcpp: Phosphatidate transport via ABC system (n-C18:0, periplasm) | ATP [cytosol] + H2O [cytosol] + 1,2-dioctadecanoyl-sn-glycerol 3-phosphate [cytosol] => ADP [cytosol] + H+ [cytosol] + 1,2-dioctadecanoyl-sn-glycerol 3-phosphate [periplasm] + Phosphate [cytosol] | several | - | msbA | -
PA181abcpp: Phosphatidate transport via ABC system (n-C18:1, periplasm) | ATP [cytosol] + H2O [cytosol] + 1,2-dioctadec-11-enoyl-sn-glycerol 3-phosphate [cytosol] => ADP [cytosol] + H+ [cytosol] + 1,2-dioctadec-11-enoyl-sn-glycerol 3-phosphate [periplasm] + Phosphate [cytosol] | several | - | msbA | -
PE180abcpp: Phosphatidylethanolamine transport via ABC system (n-C18:0, periplasm) | ATP [cytosol] + H2O [cytosol] + Phosphatidylethanolamine (dioctadecanoyl, n-C18:0) [cytosol] => ADP [cytosol] + H+ [cytosol] + Phosphatidylethanolamine (dioctadecanoyl, n-C18:0) [periplasm] + Phosphate [cytosol] | several | - | msbA | -
PE181abcpp: Phosphatidylethanolamine transport via ABC system (n-C18:1, periplasm) | ATP [cytosol] + H2O [cytosol] + Phosphatidylethanolamine (dioctadec-11-enoyl, n-C18:1) [cytosol] => ADP [cytosol] + H+ [cytosol] + Phosphatidylethanolamine (dioctadec-11-enoyl, n-C18:1) [periplasm] + Phosphate [cytosol] | several | - | msbA | -
PACALDt2rpp: Phenylacetaldehyde reversible transport via proton symport (periplasm) | H+ [periplasm] + Phenylacetaldehyde [periplasm] <=> H+ [cytosol] + Phenylacetaldehyde [cytosol] | several | - | - | -
PG120abcpp: Phosphatidylglycerol transport via ABC system (n-C12:0, periplasm) | ATP [cytosol] + H2O [cytosol] + Phosphatidylglycerol (didodecanoyl, n-C12:0) [cytosol] => ADP [cytosol] + H+ [cytosol] + Phosphatidylglycerol (didodecanoyl, n-C12:0) [periplasm] + Phosphate [cytosol] | several | - | msbA | -
PG140abcpp: Phosphatidylglycerol transport via ABC system (n-C14:0, periplasm) | ATP [cytosol] + H2O [cytosol] + Phosphatidylglycerol (ditetradecanoyl, n-C14:0) [cytosol] => ADP [cytosol] + H+ [cytosol] + Phosphatidylglycerol (ditetradecanoyl, n-C14:0) [periplasm] + Phosphate [cytosol] | several | - | msbA | -
PG141abcpp: Phosphatidylglycerol transport via ABC system (n-C14:1, periplasm) | ATP [cytosol] + H2O [cytosol] + Phosphatidylglycerol (ditetradec-7-enoyl, n-C14:1) [cytosol] => ADP [cytosol] + H+ [cytosol] + Phosphatidylglycerol (ditetradec-7-enoyl, n-C14:1) [periplasm] + Phosphate [cytosol] | several | - | msbA | -
PG160abcpp: Phosphatidylglycerol transport via ABC system (n-C16:0, periplasm) | ATP [cytosol] + H2O [cytosol] + Phosphatidylglycerol (dihexadecanoyl, n-C16:0) [cytosol] => ADP [cytosol] + H+ [cytosol] + Phosphatidylglycerol (dihexadecanoyl, n-C16:0) [periplasm] + Phosphate [cytosol] | several | - | msbA | -
PG161abcpp: Phosphatidylglycerol transport via ABC system (n-C16:1, periplasm) | ATP [cytosol] + H2O [cytosol] + Phosphatidylglycerol (dihexadec-9-enoyl, n-C16:1) [cytosol] => ADP [cytosol] + H+ [cytosol] + Phosphatidylglycerol (dihexadec-9-enoyl, n-C16:1) [periplasm] + Phosphate [cytosol] | several | - | msbA | -
PG180abcpp: Phosphatidylglycerol transport via ABC system (n-C18:0, periplasm) | ATP [cytosol] + H2O [cytosol] + Phosphatidylglycerol (dioctadecanoyl, n-C18:0) [cytosol] => ADP [cytosol] + H+ [cytosol] + Phosphatidylglycerol (dioctadecanoyl, n-C18:0) [periplasm] + Phosphate [cytosol] | several | - | msbA | -
PG181abcpp: Phosphatidylglycerol transport via ABC system (n-C18:1, periplasm) | ATP [cytosol] + H2O [cytosol] + Phosphatidylglycerol (dioctadec-11-enoyl, n-C18:1) [cytosol] => ADP [cytosol] + H+ [cytosol] + Phosphatidylglycerol (dioctadec-11-enoyl, n-C18:1) [periplasm] + Phosphate [cytosol] | several | - | msbA | -
PGP120abcpp: Phosphatidylglycerophosphate transport via ABC system (n-C12:0, periplasm) | ATP [cytosol] + H2O [cytosol] + Phosphatidylglycerophosphate (didodecanoyl, n-C12:0) [cytosol] => ADP [cytosol] + H+ [cytosol] + Phosphatidylglycerophosphate (didodecanoyl, n-C12:0) [periplasm] + Phosphate [cytosol] | several | - | msbA | -
PGP140abcpp: Phosphatidylglycerophosphate transport via ABC system (n-C14:0, periplasm) | ATP [cytosol] + H2O [cytosol] + Phosphatidylglycerophosphate (ditetradecanoyl, n-C14:0) [cytosol] => ADP [cytosol] + H+ [cytosol] + Phosphatidylglycerophosphate (ditetradecanoyl, n-C14:0) [periplasm] + Phosphate [cytosol] | several | - | msbA | -
MELIBt3ipp: Melibiose transport in via antiport (periplasm) | H+ [periplasm] + Melibiose [cytosol] => H+ [cytosol] + Melibiose [periplasm] | several | - | ydeA | -
PGP141abcpp: Phosphatidylglycerophosphate transport via ABC system (n-C14:1, periplasm) | ATP [cytosol] + H2O [cytosol] + Phosphatidylglycerophosphate (ditetradec-7-enoyl, n-C14:1) [cytosol] => ADP [cytosol] + H+ [cytosol] + Phosphatidylglycerophosphate (ditetradec-7-enoyl, n-C14:1) [periplasm] + Phosphate [cytosol] | several | - | msbA | -
PGP160abcpp: Phosphatidylglycerophosphate transport via ABC system (n-C16:0, periplasm) | ATP [cytosol] + H2O [cytosol] + Phosphatidylglycerophosphate (dihexadecanoyl, n-C16:0) [cytosol] => ADP [cytosol] + H+ [cytosol] + Phosphatidylglycerophosphate (dihexadecanoyl, n-C16:0) [periplasm] + Phosphate [cytosol] | several | - | msbA | -
PE120abcpp: Phosphatidylethanolamine transport via ABC system (n-C12:0, periplasm) | ATP [cytosol] + H2O [cytosol] + Phosphatidylethanolamine (didodecanoyl, n-C12:0) [cytosol] => ADP [cytosol] + H+ [cytosol] + Phosphatidylethanolamine (didodecanoyl, n-C12:0) [periplasm] + Phosphate [cytosol] | several | - | msbA | -
PE140abcpp: Phosphatidylethanolamine transport via ABC system (n-C14:0, periplasm) | ATP [cytosol] + H2O [cytosol] + Phosphatidylethanolamine (ditetradecanoyl, n-C14:0) [cytosol] => ADP [cytosol] + H+ [cytosol] + Phosphatidylethanolamine (ditetradecanoyl, n-C14:0) [periplasm] + Phosphate [cytosol] | several | - | msbA | -
PGP161abcpp: Phosphatidylglycerophosphate transport via ABC system (n-C16:1, periplasm) | ATP [cytosol] + H2O [cytosol] + Phosphatidylglycerophosphate (dihexadec-9-enoyl, n-C16:1) [cytosol] => ADP [cytosol] + H+ [cytosol] + Phosphatidylglycerophosphate (dihexadec-9-enoyl, n-C16:1) [periplasm] + Phosphate [cytosol] | several | - | msbA | -
PGP180abcpp: Phosphatidylglycerophosphate transport via ABC system (n-C18:0, periplasm) | ATP [cytosol] + H2O [cytosol] + Phosphatidylglycerophosphate (dioctadecanoyl, n-C18:0) [cytosol] => ADP [cytosol] + H+ [cytosol] + Phosphatidylglycerophosphate (dioctadecanoyl, n-C18:0) [periplasm] + Phosphate [cytosol] | several | - | msbA | -
PE141abcpp: Phosphatidylethanolamine transport via ABC system (n-C14:1, periplasm) | ATP [cytosol] + H2O [cytosol] + Phosphatidylethanolamine (ditetradec-7-enoyl, n-C14:1) [cytosol] => ADP [cytosol] + H+ [cytosol] + Phosphatidylethanolamine (ditetradec-7-enoyl, n-C14:1) [periplasm] + Phosphate [cytosol] | several | - | msbA | -
PGP181abcpp: Phosphatidylglycerophosphate transport via ABC system (n-C18:1, periplasm) | ATP [cytosol] + H2O [cytosol] + Phosphatidylglycerophosphate (dioctadec-11-enoyl, n-C18:1) [cytosol] => ADP [cytosol] + H+ [cytosol] + Phosphatidylglycerophosphate (dioctadec-11-enoyl, n-C18:1) [periplasm] + Phosphate [cytosol] | several | - | msbA | -
PE160abcpp: Phosphatidylethanolamine transport via ABC system (n-C16:0, periplasm) | ATP [cytosol] + H2O [cytosol] + Phosphatidylethanolamine (dihexadecanoyl, n-C16:0) [cytosol] => ADP [cytosol] + H+ [cytosol] + Phosphatidylethanolamine (dihexadecanoyl, n-C16:0) [periplasm] + Phosphate [cytosol] | several | - | msbA | -
MEOHtrpp: Methanol reversible transport via diffusion (periplasm) | Methanol [periplasm] <=> Methanol [cytosol] | several | - | none (spontaneous) | -
METDabcpp: D-methionine transport via ABC system (periplasm) | ATP [cytosol] + H2O [cytosol] + D-Methionine [periplasm] => ADP [cytosol] + H+ [cytosol] + D-Methionine [cytosol] + Phosphate [cytosol] | several | - | metI and metN and metQ | -
PHEMEabcpp: Protoheme transport via ABC system (periplasm) | ATP [cytosol] + H2O [cytosol] + Protoheme [cytosol] => ADP [cytosol] + H+ [cytosol] + Protoheme [periplasm] + Phosphate [cytosol] | several | 3.6.3.41 | ccmA and ccmB and ccmC and ccmD and ccmE | -
PHEt2rpp: L-phenylalanine reversible transport via proton symport (periplasm) | H+ [periplasm] + L-Phenylalanine [periplasm] <=> H+ [cytosol] + L-Phenylalanine [cytosol] | several | - | yddG or aroP or pheP | -
PPALtpp: Propanal transport via channel (periplasm) | Propanal [cytosol] <=> Propanal [periplasm] | several | - | - | -
PPAt4pp: Na+/Propionate symporter (periplasm) | Sodium [periplasm] + Propionate (n-C3:0) [periplasm] => Sodium [cytosol] + Propionate (n-C3:0) [cytosol] | several | - | putP | -
METSOX1abcpp: L-methionine S-oxide transport via ABC system (periplasm) | ATP [cytosol] + H2O [cytosol] + L-Methionine Sulfoxide [periplasm] => ADP [cytosol] + H+ [cytosol] + L-Methionine Sulfoxide [cytosol] + Phosphate [cytosol] | several | - | - | -
PPPNt2rpp: 3-phenylpropionate transport via proton symport, reversible (periplasm) | H+ [periplasm] + Phenylpropanoate [periplasm] <=> H+ [cytosol] + Phenylpropanoate [cytosol] | several | - | hcaT | -
PNTOt4pp: Pantothenate sodium symporter (periplasm) | Sodium [periplasm] + (R)-Pantothenate [periplasm] => Sodium [cytosol] + (R)-Pantothenate [cytosol] | several | - | panF | -
PROGLYabcpp: L-Prolinylglycine (Pro-Gly) transport via ABC system (periplasm) | ATP [cytosol] + H2O [cytosol] + L-Prolinylglycine [periplasm] => ADP [cytosol] + H+ [cytosol] + Phosphate [cytosol] + L-Prolinylglycine [cytosol] | several | - | dppA and dppB and dppC and dppD and dppF | -
PROabcpp: L-proline transport via ABC system (periplasm) | ATP [cytosol] + H2O [cytosol] + L-Proline [periplasm] => ADP [cytosol] + H+ [cytosol] + Phosphate [cytosol] + L-Proline [cytosol] | several | - | proV and proW and proX | -
PROt2rpp: L-proline reversible transport via proton symport (periplasm) | H+ [periplasm] + L-Proline [periplasm] <=> H+ [cytosol] + L-Proline [cytosol] | several | - | proP | -
PROt4pp: Na+/Proline-L symporter (periplasm) | Sodium [periplasm] + L-Proline [periplasm] => Sodium [cytosol] + L-Proline [cytosol] | several | - | putP | -
RIBabcpp: D-ribose transport via ABC system (periplasm) | ATP [cytosol] + H2O [cytosol] + D-Ribose [periplasm] => ADP [cytosol] + H+ [cytosol] + Phosphate [cytosol] + D-Ribose [cytosol] | several | 3.6.3.17 | (yjfF and ytfQ and ytfR and ytfT) or (rbsA and rbsB and rbsC and rbsD) | -
PTRCabcpp: Putrescine transport via ABC system (periplasm) | ATP [cytosol] + H2O [cytosol] + Putrescine [periplasm] => ADP [cytosol] + H+ [cytosol] + Phosphate [cytosol] + Putrescine [cytosol] | several | 3.6.3.31 | (potF and potG and potH and potI) or (potA and potB and potC and potD) or (ydcS and ydcT and ydcU and ydcV) | -
PTRCORNt7pp: Putrescine/ornithine antiporter (periplasm) | Ornithine [cytosol] + Putrescine [periplasm] <=> Ornithine [periplasm] + Putrescine [cytosol] | several | - | potE | -
ARGORNt7pp: Arginine/ornithine antiporter (periplasm) | L-Arginine [periplasm] + Ornithine [cytosol] <=> L-Arginine [cytosol] + Ornithine [periplasm] | several | - | ydgI | -
ARGt3pp: L-arginine transport out via proton antiport (cytoplasm to periplasm) | L-Arginine [cytosol] + H+ [periplasm] => L-Arginine [periplasm] + H+ [cytosol] | several | - | argO | -
ARGAGMt7pp: Arginine/agmatine antiport (periplasm) | Agmatine [cytosol] + L-Arginine [periplasm] <=> Agmatine [periplasm] + L-Arginine [cytosol] | several | - | adiC | -
ARGabcpp: L-arginine transport via ABC system (periplasm) | L-Arginine [periplasm] + ATP [cytosol] + H2O [cytosol] => ADP [cytosol] + L-Arginine [cytosol] + H+ [cytosol] + Phosphate [cytosol] | several | 3.6.3.21 | (argT and hisM and hisP and hisQ) or (artI and artJ and artM and artP and artQ) | -
ORNabcpp: Ornithine transport via ABC system (periplasm) | ATP [cytosol] + H2O [cytosol] + Ornithine [periplasm] => ADP [cytosol] + H+ [cytosol] + Ornithine [cytosol] + Phosphate [cytosol] | several | 3.6.3.21 | argT and hisM and hisP and hisQ | -
RMNtpp: L-rhamnose transport via proton symport (periplasm) | H+ [periplasm] + L-Rhamnose [periplasm] => H+ [cytosol] + L-Rhamnose [cytosol] | several | - | rhaT | -
PTRCt2pp: Putrescine transport in via proton symport | H+ [periplasm] + Putrescine [periplasm] => H+ [cytosol] + Putrescine [cytosol] | several | - | potE | -
SBTptspp: D-sorbitol transport via PEP:Pyr PTS (periplasm) | Phosphoenolpyruvate [cytosol] + D-Sorbitol [periplasm] => Pyruvate [cytosol] + D-Sorbitol 6-phosphate [cytosol] | several | - | ptsH and ptsI and srlA and srlB and srlE | -
SERt2rpp: L-serine reversible transport via proton symport (periplasm) | H+ [periplasm] + L-Serine [periplasm] <=> H+ [cytosol] + L-Serine [cytosol] | several | - | sdaC or tdcC | -
SERt4pp: L-serine via sodium symport (periplasm) | Sodium [periplasm] + L-Serine [periplasm] => Sodium [cytosol] + L-Serine [cytosol] | several | - | sstT | -
SUCptspp: Sucrose transport via PEP:Pyr  (periplasm) | Phosphoenolpyruvate [cytosol] + Sucrose [periplasm] => Pyruvate [cytosol] + Sucrose 6-phosphate [cytosol] | several | - | crr and murP and ptsH and ptsI | -
SULFACabcpp: Sulfoacetate transport via ABC system (periplasm) | ATP [cytosol] + H2O [cytosol] + Sulfoacetate [periplasm] => ADP [cytosol] + H+ [cytosol] + Phosphate [cytosol] + Sulfoacetate [cytosol] | several | - | ssuA and ssuB and ssuC | -
SKMt2pp: Shikimate transport in via proton symport (periplasm) | H+ [periplasm] + Shikimate [periplasm] => H+ [cytosol] + Shikimate [cytosol] | several | - | shiA | -
TARTt2_3pp: D-tartrate transport via proton symport (3 H) (periplasm) | 3 H+ [periplasm] + D-tartrate [periplasm] => 3 H+ [cytosol] + D-tartrate [cytosol] | several | - | dcuB | -
TAURabcpp: Taurine transport via ABC system (periplasm) | ATP [cytosol] + H2O [cytosol] + Taurine [periplasm] => ADP [cytosol] + H+ [cytosol] + Phosphate [cytosol] + Taurine [cytosol] | several | 3.6.3.36 | tauA and tauB and tauC | -
TDSR1: Thiol:disulfide reductase (DsbC) | Protein disulfide isomerase II (oxidized) [periplasm] + Fused thiol:disulfide interchange protein (reduced) [cytosol] => Protein disulfide isomerase II (reduced) [periplasm] + Fused thiol:disulfide interchange protein (oxidized) [cytosol] | several | - | dsbC and dipZ | -
TDSR2: Thiol:disulfide reductase (DsbG) | Fused thiol:disulfide interchange protein (reduced) [cytosol] + Periplasmic disulfide isomerase/thiol-disulphide oxidase (oxidized) [periplasm] => Fused thiol:disulfide interchange protein (oxidized) [cytosol] + Periplasmic disulfide isomerase/thiol-disulphide oxidase (reduced) [periplasm] | several | - | dipZ and dsbG | -
PYDAMtpp: Pyridoxamine import | Pyridoxamine [periplasm] => Pyridoxamine [cytosol] | several | - | - | -
THMDt2pp_copy1: Thymidine transport in via proton symport (periplasm) | H+ [periplasm] + Thymidine [periplasm] => H+ [cytosol] + Thymidine [cytosol] | several | - | nupC or nupG | -
THMDt2pp_copy2: Thymidine transport in via proton symport (periplasm) | H+ [periplasm] + Thymidine [periplasm] <=> H+ [cytosol] + Thymidine [cytosol] | several | - | xapB | -
THMabcpp: Thiamine transport via ABC system (periplasm) | ATP [cytosol] + H2O [cytosol] + Thiamin [periplasm] => ADP [cytosol] + H+ [cytosol] + Phosphate [cytosol] + Thiamin [cytosol] | several | - | tbpA and thiP and thiQ | -
THYMt3pp: Thymine transport out via proton antiport (periplasm) | H+ [periplasm] + Thymine [cytosol] => H+ [cytosol] + Thymine [periplasm] | several | - | - | -
PYDXNtpp: Pyridoxine import | Pyridoxine [periplasm] => Pyridoxine [cytosol] | several | - | - | -
PYDXtpp: Pyridoxal import | Pyridoxal [periplasm] => Pyridoxal [cytosol] | several | - | - | -
TYRt2rpp: L-tyrosine reversible transport via proton symport (periplasm) | H+ [periplasm] + L-Tyrosine [periplasm] <=> H+ [cytosol] + L-Tyrosine [cytosol] | several | - | yddG or tyrP or aroP or pheP | -
TREptspp: Trehalose transport via PEP:Pyr PTS (periplasm) | Phosphoenolpyruvate [cytosol] + Trehalose [periplasm] => Pyruvate [cytosol] + Alpha,alpha'-Trehalose 6-phosphate [cytosol] | several | 2.7.1.69 | crr and ptsH and ptsI and treB | -
TRPt2rpp: L-tryptophan reversible transport via proton symport (periplasm) | H+ [periplasm] + L-Tryptophan [periplasm] <=> H+ [cytosol] + L-Tryptophan [cytosol] | several | - | mtr or tnaB or yddG or aroP | -
URAt2pp: Uracil transport in via proton symport (periplasm) | H+ [periplasm] + Uracil [periplasm] => H+ [cytosol] + Uracil [cytosol] | several | - | uraA | -
UREAtpp: Urea transport via facilitate diffusion (periplasm) | Urea [periplasm] <=> Urea [cytosol] | several | - | glpF | -
URIt2pp_copy1: Uridine transport in via proton symport (periplasm) | H+ [periplasm] + Uridine [periplasm] => H+ [cytosol] + Uridine [cytosol] | several | - | nupC or nupG | -
URIt2pp_copy2: Uridine transport in via proton symport (periplasm) | H+ [periplasm] + Uridine [periplasm] <=> H+ [cytosol] + Uridine [cytosol] | several | - | xapB | -
QUIN2tpp: Quinate transport (periplasm) | Quinate [periplasm] <=> Quinate [cytosol] | several | - | - | -
VALabcpp: L-valine transport via ABC system (periplasm) | ATP [cytosol] + H2O [cytosol] + L-Valine [periplasm] => ADP [cytosol] + H+ [cytosol] + Phosphate [cytosol] + L-Valine [cytosol] | several | - | livF and livG and livH and livJ and livM | -
VALt2rpp: L-valine reversible transport via proton symport (periplasm) | H+ [periplasm] + L-Valine [periplasm] <=> H+ [cytosol] + L-Valine [cytosol] | several | - | brnQ or (ygaH and ygaZ) | -
XANt2pp: Xanthine transport in via proton symport (periplasm) | H+ [periplasm] + Xanthine [periplasm] => H+ [cytosol] + Xanthine [cytosol] | several | - | yicE or ygfO | -
XANtpp: Xanthine reversible transport (periplasm) | Xanthine [periplasm] <=> Xanthine [cytosol] | several | - | - | -
XTSNt2rpp: Xanthosine transport via proton symport (periplasm) | H+ [periplasm] + Xanthosine [periplasm] <=> H+ [cytosol] + Xanthosine [cytosol] | several | - | xapB | -
XYLUt2pp: L-xylulose transport in via proton symport (periplasm) | H+ [periplasm] + L-Xylulose [periplasm] => H+ [cytosol] + L-Xylulose [cytosol] | several | - | yiaM and yiaN and yiaO | -
XYLabcpp: D-xylose transport via ABC system (periplasm) | ATP [cytosol] + H2O [cytosol] + D-Xylose [periplasm] => ADP [cytosol] + H+ [cytosol] + Phosphate [cytosol] + D-Xylose [cytosol] | several | - | xylF and xylG and xylH | -
4HTHRtrpp: 4-hydroxy-L-threonine transport | 4-Hydroxy-L-threonine [periplasm] + H+ [periplasm] <=> 4-Hydroxy-L-threonine [cytosol] + H+ [cytosol] | several | - | tdcC | -
DXYLUDtpp: 1-deoxy-d-xyluose transport | 1-deoxy-D-xylulose [periplasm] + H+ [periplasm] => 1-deoxy-D-xylulose [cytosol] + H+ [cytosol] | several | - | - | -
ACGALptspp: N-Acetyl-D-galactosamine transport via PEP:Pyr PTS  (periplasm) | N-Acetyl-D-galactosamine [periplasm] + Phosphoenolpyruvate [cytosol] => N Acetyl D galactosamine 6 phosphate [cytosol] + Pyruvate [cytosol] | several | - | agaV and ECS88_3520 and ECS88_3521 and ECS88_3522 and agaA | -
ARBabcpp: L-arabinose transport via ABC system (periplasm) | L-Arabinose [periplasm] + ATP [cytosol] + H2O [cytosol] => ADP [cytosol] + L-Arabinose [cytosol] + H+ [cytosol] + Phosphate [cytosol] | several | 3.6.3.17 | araF and araG and araH | -
ARBt2rpp: L-arabinose transport via proton symport (periplasm) | L-Arabinose [periplasm] + H+ [periplasm] <=> L-Arabinose [cytosol] + H+ [cytosol] | several | - | araE | -
ARBt3ipp: L-arabinose transport via proton antiport (periplasm) | L-Arabinose [cytosol] + H+ [periplasm] => L-Arabinose [periplasm] + H+ [cytosol] | several | - | ydeA | -
CADVtpp: Lysine/Cadaverine antiporter (periplasm) | 1,5-Diaminopentane [cytosol] + H+ [periplasm] + L-Lysine [periplasm] => 1,5-Diaminopentane [periplasm] + H+ [cytosol] + L-Lysine [cytosol] | several | - | cadB | -
LYSt3pp: L-lysine transport out via proton antiport (cytoplasm to periplasm) | H+ [periplasm] + L-Lysine [cytosol] => H+ [cytosol] + L-Lysine [periplasm] | several | - | argO | -
LYSabcpp: L-lysine transport via ABC system (periplasm) | ATP [cytosol] + H2O [cytosol] + L-Lysine [periplasm] => ADP [cytosol] + H+ [cytosol] + L-Lysine [cytosol] + Phosphate [cytosol] | several | 3.6.3.21 | argT and hisM and hisP and hisQ | -
LYSt2pp: L-lysine transport in via proton symport (periplasm) | H+ [periplasm] + L-Lysine [periplasm] => H+ [cytosol] + L-Lysine [cytosol] | several | - | lysP | -
CRNt8pp: L-carnitine/D-carnitine antiporter (periplasm) | D-Carnitine [cytosol] + L-Carnitine [periplasm] => D-Carnitine [periplasm] + L-Carnitine [cytosol] | several | - | caiT | -
CRNDabcpp: D-carnitine transport via ABC system (periplasm) | ATP [cytosol] + D-Carnitine [periplasm] + H2O [cytosol] => ADP [cytosol] + D-Carnitine [cytosol] + H+ [cytosol] + Phosphate [cytosol] | several | - | proV and proW and proX | -
CRNDt2rpp: D-carnitine outward transport (H+ antiport) | D-Carnitine [periplasm] + H+ [periplasm] <=> D-Carnitine [cytosol] + H+ [cytosol] | several | - | proP | -
CYSabc2pp: L-cysteine export via ABC system (cytoplasm to periplasm) | ATP [cytosol] + L-Cysteine [cytosol] + H2O [cytosol] => ADP [cytosol] + L-Cysteine [periplasm] + H+ [cytosol] + Phosphate [cytosol] | several | 3.6.3.21 | cydC and cydD | -
CYSabcpp: L-cysteine uptake via ABC system (periplasm) | ATP [cytosol] + L-Cysteine [periplasm] + H2O [cytosol] => ADP [cytosol] + L-Cysteine [cytosol] + H+ [cytosol] + Phosphate [cytosol] | several | 3.6.3.21 | - | -
CYStpp: L-cysteine export via facilitated transport | L-Cysteine [cytosol] => L-Cysteine [periplasm] | several | - | yfiK or eamA | -
CITt3pp: Citrate transport out via proton antiport (periplasm) | Citrate [cytosol] + H+ [periplasm] => Citrate [periplasm] + H+ [cytosol] | several | - | - | -
CITt7pp: Citrate transport via succinate antiport (periplasm) | Citrate [periplasm] + Succinate [cytosol] => Citrate [cytosol] + Succinate [periplasm] | several | - | citT | -
SUCCt2_2pp: Succinate transport via proton symport (2 H) (periplasm) | 2 H+ [periplasm] + Succinate [periplasm] => 2 H+ [cytosol] + Succinate [cytosol] | several | - | dctA | -
SUCASPtpp: Succinate:aspartate antiporter (periplasm) | L-Aspartate [periplasm] + Succinate [cytosol] => L-Aspartate [cytosol] + Succinate [periplasm] | several | - | dcuA or dcuB or dcuC | - Closed in the default model.
SUCCt2_3pp: Succintate transport via proton symport (3 H) (periplasm) | 3 H+ [periplasm] + Succinate [periplasm] => 3 H+ [cytosol] + Succinate [cytosol] | several | - | dcuB or dcuA | -
SUCCt3pp: Succinate transport out via proton antiport (periplasm) | H+ [periplasm] + Succinate [cytosol] => H+ [cytosol] + Succinate [periplasm] | several | - | - | -
TARTRt7pp: Tartrate/succinate antiporter (periplasm) | Succinate [cytosol] + L-tartrate [periplasm] <=> Succinate [periplasm] + L-tartrate [cytosol] | several | - | ygjE | -
SUCFUMtpp: Succinate:fumarate antiporter (periplasm) | Fumarate [periplasm] + Succinate [cytosol] => Fumarate [cytosol] + Succinate [periplasm] | several | - | dcuB or dcuC or dcuA | - Closed in the default model.
SUCMALtpp: Succinate:malate antiporter (periplasm) | L-Malate [periplasm] + Succinate [cytosol] => L-Malate [cytosol] + Succinate [periplasm] | several | - | dcuA or dcuB or dcuC | - Closed in the default model.
MALt3pp: L-malate transport out via proton antiport (periplasm) | H+ [periplasm] + L-Malate [cytosol] => H+ [cytosol] + L-Malate [periplasm] | several | - | - | -
MALt2_2pp: Malate transport via proton symport (2 H) (periplasm) | 2 H+ [periplasm] + L-Malate [periplasm] => 2 H+ [cytosol] + L-Malate [cytosol] | several | - | dctA | -
MALt2_3pp: Malate transport via proton symport (3 H) (periplasm) | 3 H+ [periplasm] + L-Malate [periplasm] => 3 H+ [cytosol] + L-Malate [cytosol] | several | - | dcuB or dcuA | -
SUCTARTtpp: Succinate:D-tartrate antiporter (periplasm) | Succinate [cytosol] + D-tartrate [periplasm] => Succinate [periplasm] + D-tartrate [cytosol] | several | - | dcuB | - Closed in the default model.
FORt2pp: Formate transport via proton symport (uptake only, periplasm) | Formate [periplasm] + H+ [periplasm] => Formate [cytosol] + H+ [cytosol] | several | - | focA | -
FORtppi: Formate transport via diffusion (cytoplasm to periplasm) | Formate [cytosol] => Formate [periplasm] | several | - | focA | -
GTHRDabc2pp: Glutathione export via ABC system (cytoplasm to periplasm) | ATP [cytosol] + Reduced glutathione [cytosol] + H2O [cytosol] => ADP [cytosol] + Reduced glutathione [periplasm] + H+ [cytosol] + Phosphate [cytosol] | several | - | cydC and cydD | -
GTHRDabcpp: Reduced glutathione via ABC system (periplasm) | ATP [cytosol] + Reduced glutathione [periplasm] + H2O [cytosol] => ADP [cytosol] + Reduced glutathione [cytosol] + H+ [cytosol] + Phosphate [cytosol] | several | - | yliA and yliB and yliC and yliD | -
LCTSt3ipp: Lactose transport via proton aniport (periplasm) | H+ [periplasm] + Lactose [cytosol] => H+ [cytosol] + Lactose [periplasm] | several | - | setB or ydeA | -
LCTStpp: Lactose transport via proton symport (periplasm) | H+ [periplasm] + Lactose [periplasm] <=> H+ [cytosol] + Lactose [cytosol] | several | - | lacY | -
SPMDabcpp: Spermidine transport via ABC system (periplasm) | ATP [cytosol] + H2O [cytosol] + Spermidine [periplasm] => ADP [cytosol] + H+ [cytosol] + Phosphate [cytosol] + Spermidine [cytosol] | several | 3.6.3.31 | (potA and potB and potC and potD) or (ydcS and ydcT and ydcU and ydcV) | -
SPMDt3pp: Spermidine transport out via proton antiport (periplasm) | H+ [periplasm] + Spermidine [cytosol] => H+ [cytosol] + Spermidine [periplasm] | several | - | mdtI and mdtJ | -
THRabcpp: L-threonine transport via ABC system (periplasm) | ATP [cytosol] + H2O [cytosol] + L-Threonine [periplasm] => ADP [cytosol] + H+ [cytosol] + Phosphate [cytosol] + L-Threonine [cytosol] | several | - | livF and livG and livH and livJ and livM | -
THRt2pp: L-threonine efflux transport via proton antiport (periplasm) | H+ [periplasm] + L-Threonine [cytosol] => H+ [cytosol] + L-Threonine [periplasm] | several | - | rhtA or rhtC | -
THRt2rpp: L-threonine reversible transport via proton symport (periplasm) | H+ [periplasm] + L-Threonine [periplasm] <=> H+ [cytosol] + L-Threonine [cytosol] | several | - | tdcC | -
THRt4pp: L-threonine  via sodium symport (periplasm) | Sodium [periplasm] + L-Threonine [periplasm] => Sodium [cytosol] + L-Threonine [cytosol] | several | - | sstT | -
DARBt2rpp: D-arabinose transport via proton symport (periplasm) | D Arabinose [periplasm] + H+ [periplasm] <=> D Arabinose [cytosol] + H+ [cytosol] | several | - | araE | -
DARBt3ipp: D-arabinose transport via proton antiport (periplasm) | D Arabinose [cytosol] + H+ [periplasm] => D Arabinose [periplasm] + H+ [cytosol] | several | - | ydeA | -
DARBabcpp: D-arabinose transport via ABC system (periplasm) | D Arabinose [periplasm] + ATP [cytosol] + H2O [cytosol] => ADP [cytosol] + D Arabinose [cytosol] + H+ [cytosol] + Phosphate [cytosol] | several | - | araF and araG and araH | -